Reaction: tetradecanoyl-CoA + 1-tetradecanoyl-sn-glycerol 3-phosphate + 2 H(+) = CoA + dimyristoyl phosphatidic acid
Mass and charge balanced.

The same reaction in each source database:
- BiGG: Coenzyme A + 1,2-ditetradecanoyl-sn-glycerol 3-phosphate = 1-tetradecanoyl-sn-glycerol 3-phosphate + Tetradecanoyl-CoA (n-C14:0CoA)
- VMH: Tetradecanoyl-CoA (n-C14:0CoA) + 1-tetradecanoyl-sn-glycerol 3-phosphate => Coenzyme A + 1,2-ditetradecanoyl-sn-glycerol 3-phosphate

Names: 1-Tetradecanoyl-sn-glycerol-3-phosphate O-acyltransferase (C14:0) (CoA Substrate)

Source identifiers: BiGG AGPATCOA_MYRS_MYRS_c, VMH ACOAAGPAT140
MetaNetX MNXR154483
